Aluminum (part 5 of 8)
organism not stated, Comparative Toxicogenomics Database, MeSH D000535

- [APP protein modified form binds to Aluminum] which results in decreased expression of TIRAP mRNA (PMID 21298039)
- [APP protein modified form binds to Aluminum] which results in decreased expression of TLCD5 mRNA (PMID 21298039)
- [APP protein modified form binds to Aluminum] which results in decreased expression of TLR2 mRNA (PMID 21298039)
- [APP protein modified form binds to Aluminum] which results in decreased expression of TM6SF2 mRNA (PMID 21298039)
- [APP protein modified form binds to Aluminum] which results in decreased expression of TMEM132E-DT mRNA (PMID 21298039)
- [APP protein modified form binds to Aluminum] which results in decreased expression of TMEM144 mRNA (PMID 21298039)
- [APP protein modified form binds to Aluminum] which results in decreased expression of TMEM161B mRNA (PMID 21298039)
- [APP protein modified form binds to Aluminum] which results in decreased expression of TMEM174 mRNA (PMID 21298039)
- [APP protein modified form binds to Aluminum] which results in decreased expression of TMEM215 mRNA (PMID 21298039)
- [APP protein modified form binds to Aluminum] which results in decreased expression of TMEM244 mRNA (PMID 21298039)
- [APP protein modified form binds to Aluminum] which results in decreased expression of TMEM252 mRNA (PMID 21298039)
- [APP protein modified form binds to Aluminum] which results in decreased expression of TMEM270 mRNA (PMID 21298039)
- [APP protein modified form binds to Aluminum] which results in decreased expression of TMEM41B mRNA (PMID 21298039)
- [APP protein modified form binds to Aluminum] which results in decreased expression of TMEM61 mRNA (PMID 21298039)
- [APP protein modified form binds to Aluminum] which results in decreased expression of TMPRSS11F mRNA (PMID 21298039)
- [APP protein modified form binds to Aluminum] which results in decreased expression of TMSB15B mRNA (PMID 21298039)
- [APP protein modified form binds to Aluminum] which results in decreased expression of TMUB2 mRNA (PMID 21298039)
- [APP protein modified form binds to Aluminum] which results in decreased expression of TNF mRNA (PMID 21298039)
- [APP protein modified form binds to Aluminum] which results in decreased expression of TNFRSF1B mRNA (PMID 21298039)
- [APP protein modified form binds to Aluminum] which results in decreased expression of TNFSF8 mRNA (PMID 21298039)
- [APP protein modified form binds to Aluminum] which results in decreased expression of TPST2 mRNA (PMID 21298039)
- [APP protein modified form binds to Aluminum] which results in decreased expression of TRAF3IP3 mRNA (PMID 21298039)
- [APP protein modified form binds to Aluminum] which results in decreased expression of TRAPPC13 mRNA (PMID 21298039)
- [APP protein modified form binds to Aluminum] which results in decreased expression of TREM2 mRNA (PMID 21298039)
- [APP protein modified form binds to Aluminum] which results in decreased expression of TREML4 mRNA (PMID 21298039)
- [APP protein modified form binds to Aluminum] which results in decreased expression of TRIM38 mRNA (PMID 21298039)
- [APP protein modified form binds to Aluminum] which results in decreased expression of TRNAU1AP mRNA (PMID 21298039)
- [APP protein modified form binds to Aluminum] which results in decreased expression of TROAP mRNA (PMID 21298039)
- [APP protein modified form binds to Aluminum] which results in decreased expression of TRPC7 mRNA (PMID 21298039)
- [APP protein modified form binds to Aluminum] which results in decreased expression of TRPM2 mRNA (PMID 21298039)
- [APP protein modified form binds to Aluminum] which results in decreased expression of TSHZ3 mRNA (PMID 21298039)
- [APP protein modified form binds to Aluminum] which results in decreased expression of TSKS mRNA (PMID 21298039)
- [APP protein modified form binds to Aluminum] which results in decreased expression of TSPAN3 mRNA (PMID 21298039)
- [APP protein modified form binds to Aluminum] which results in decreased expression of TTC22 mRNA (PMID 21298039)
- [APP protein modified form binds to Aluminum] which results in decreased expression of TTC23L mRNA (PMID 21298039)
- [APP protein modified form binds to Aluminum] which results in decreased expression of TTC6 mRNA (PMID 21298039)
- [APP protein modified form binds to Aluminum] which results in decreased expression of TTC7B mRNA (PMID 21298039)
- [APP protein modified form binds to Aluminum] which results in decreased expression of TTK mRNA (PMID 21298039)
- [APP protein modified form binds to Aluminum] which results in decreased expression of TTTY11 mRNA (PMID 21298039)
- [APP protein modified form binds to Aluminum] which results in decreased expression of TTTY12 mRNA (PMID 21298039)
- [APP protein modified form binds to Aluminum] which results in decreased expression of TTTY14 mRNA (PMID 21298039)
- [APP protein modified form binds to Aluminum] which results in decreased expression of TTTY18 mRNA (PMID 21298039)
- [APP protein modified form binds to Aluminum] which results in decreased expression of TWSG1 mRNA (PMID 21298039)
- [APP protein modified form binds to Aluminum] which results in decreased expression of UBE2D2 mRNA (PMID 21298039)
- [APP protein modified form binds to Aluminum] which results in decreased expression of UBQLN2 mRNA (PMID 21298039)
- [APP protein modified form binds to Aluminum] which results in decreased expression of UBR4 mRNA (PMID 21298039)
- [APP protein modified form binds to Aluminum] which results in decreased expression of UCP1 mRNA (PMID 21298039)
- [APP protein modified form binds to Aluminum] which results in decreased expression of UMOD mRNA (PMID 21298039)
- [APP protein modified form binds to Aluminum] which results in decreased expression of UNKL mRNA (PMID 21298039)
- [APP protein modified form binds to Aluminum] which results in decreased expression of UROC1 mRNA (PMID 21298039)
- [APP protein modified form binds to Aluminum] which results in decreased expression of USH1C mRNA (PMID 21298039)
- [APP protein modified form binds to Aluminum] which results in decreased expression of USH1G mRNA (PMID 21298039)
- [APP protein modified form binds to Aluminum] which results in decreased expression of USHBP1 mRNA (PMID 21298039)
- [APP protein modified form binds to Aluminum] which results in decreased expression of USP28 mRNA (PMID 21298039)
- [APP protein modified form binds to Aluminum] which results in decreased expression of USP32 mRNA (PMID 21298039)
- [APP protein modified form binds to Aluminum] which results in decreased expression of USP32P2 mRNA (PMID 21298039)
- [APP protein modified form binds to Aluminum] which results in decreased expression of USP35 mRNA (PMID 21298039)
- [APP protein modified form binds to Aluminum] which results in decreased expression of USP53 mRNA (PMID 21298039)
- [APP protein modified form binds to Aluminum] which results in decreased expression of USP6NL mRNA (PMID 21298039)
- [APP protein modified form binds to Aluminum] which results in decreased expression of UTP25 mRNA (PMID 21298039)
- [APP protein modified form binds to Aluminum] which results in decreased expression of VANGL1 mRNA (PMID 21298039)
- [APP protein modified form binds to Aluminum] which results in decreased expression of VGLL2 mRNA (PMID 21298039)
- [APP protein modified form binds to Aluminum] which results in decreased expression of VN1R5 mRNA (PMID 21298039)
- [APP protein modified form binds to Aluminum] which results in decreased expression of VPS13D mRNA (PMID 21298039)
- [APP protein modified form binds to Aluminum] which results in decreased expression of VRK2 mRNA (PMID 21298039)
- [APP protein modified form binds to Aluminum] which results in decreased expression of VSIG1 mRNA (PMID 21298039)
- [APP protein modified form binds to Aluminum] which results in decreased expression of WBP2NL mRNA (PMID 21298039)
- [APP protein modified form binds to Aluminum] which results in decreased expression of WDFY3 mRNA (PMID 21298039)
- [APP protein modified form binds to Aluminum] which results in decreased expression of WDR31 mRNA (PMID 21298039)
- [APP protein modified form binds to Aluminum] which results in decreased expression of WDR64 mRNA (PMID 21298039)
- [APP protein modified form binds to Aluminum] which results in decreased expression of WFDC11 mRNA (PMID 21298039)
- [APP protein modified form binds to Aluminum] which results in decreased expression of WFDC12 mRNA (PMID 21298039)
- [APP protein modified form binds to Aluminum] which results in decreased expression of WFDC5 mRNA (PMID 21298039)
- [APP protein modified form binds to Aluminum] which results in decreased expression of WNT7A mRNA (PMID 21298039)
- [APP protein modified form binds to Aluminum] which results in decreased expression of WNT8B mRNA (PMID 21298039)
- [APP protein modified form binds to Aluminum] which results in decreased expression of WRAP73 mRNA (PMID 21298039)
- [APP protein modified form binds to Aluminum] which results in decreased expression of WWOX mRNA (PMID 21298039)
- [APP protein modified form binds to Aluminum] which results in decreased expression of XRN1 mRNA (PMID 21298039)
- [APP protein modified form binds to Aluminum] which results in decreased expression of XRRA1 mRNA (PMID 21298039)
- [APP protein modified form binds to Aluminum] which results in decreased expression of XXYLT1 mRNA (PMID 21298039)
- [APP protein modified form binds to Aluminum] which results in decreased expression of ZBED2 mRNA (PMID 21298039)
- [APP protein modified form binds to Aluminum] which results in decreased expression of ZBTB3 mRNA (PMID 21298039)
- [APP protein modified form binds to Aluminum] which results in decreased expression of ZC3H7B mRNA (PMID 21298039)
- [APP protein modified form binds to Aluminum] which results in decreased expression of ZDHHC22 mRNA (PMID 21298039)
- [APP protein modified form binds to Aluminum] which results in decreased expression of ZFP1 mRNA (PMID 21298039)
- [APP protein modified form binds to Aluminum] which results in decreased expression of ZFP42 mRNA (PMID 21298039)
- [APP protein modified form binds to Aluminum] which results in decreased expression of ZIC4 mRNA (PMID 21298039)
- [APP protein modified form binds to Aluminum] which results in decreased expression of ZMYM1 mRNA (PMID 21298039)
- [APP protein modified form binds to Aluminum] which results in decreased expression of ZNF100 mRNA (PMID 21298039)
- [APP protein modified form binds to Aluminum] which results in decreased expression of ZNF107 mRNA (PMID 21298039)
- [APP protein modified form binds to Aluminum] which results in decreased expression of ZNF142 mRNA (PMID 21298039)
- [APP protein modified form binds to Aluminum] which results in decreased expression of ZNF235 mRNA (PMID 21298039)
- [APP protein modified form binds to Aluminum] which results in decreased expression of ZNF285CP mRNA (PMID 21298039)
- [APP protein modified form binds to Aluminum] which results in decreased expression of ZNF286A mRNA (PMID 21298039)
- [APP protein modified form binds to Aluminum] which results in decreased expression of ZNF345 mRNA (PMID 21298039)
- [APP protein modified form binds to Aluminum] which results in decreased expression of ZNF384 mRNA (PMID 21298039)
- [APP protein modified form binds to Aluminum] which results in decreased expression of ZNF425 mRNA (PMID 21298039)
- [APP protein modified form binds to Aluminum] which results in decreased expression of ZNF43 mRNA (PMID 21298039)
- [APP protein modified form binds to Aluminum] which results in decreased expression of ZNF442 mRNA (PMID 21298039)
- [APP protein modified form binds to Aluminum] which results in decreased expression of ZNF443 mRNA (PMID 21298039)
- [APP protein modified form binds to Aluminum] which results in decreased expression of ZNF518A mRNA (PMID 21298039)
- [APP protein modified form binds to Aluminum] which results in decreased expression of ZNF530 mRNA (PMID 21298039)
- [APP protein modified form binds to Aluminum] which results in decreased expression of ZNF543 mRNA (PMID 21298039)
- [APP protein modified form binds to Aluminum] which results in decreased expression of ZNF548 mRNA (PMID 21298039)
- [APP protein modified form binds to Aluminum] which results in decreased expression of ZNF570 mRNA (PMID 21298039)
- [APP protein modified form binds to Aluminum] which results in decreased expression of ZNF589 mRNA (PMID 21298039)
- [APP protein modified form binds to Aluminum] which results in decreased expression of ZNF599 mRNA (PMID 21298039)
- [APP protein modified form binds to Aluminum] which results in decreased expression of ZNF641 mRNA (PMID 21298039)
- [APP protein modified form binds to Aluminum] which results in decreased expression of ZNF660 mRNA (PMID 21298039)
- [APP protein modified form binds to Aluminum] which results in decreased expression of ZNF710 mRNA (PMID 21298039)
- [APP protein modified form binds to Aluminum] which results in decreased expression of ZNF789 mRNA (PMID 21298039)
- [APP protein modified form binds to Aluminum] which results in decreased expression of ZNF79 mRNA (PMID 21298039)
- [APP protein modified form binds to Aluminum] which results in decreased expression of ZNF90 mRNA (PMID 21298039)
- [APP protein modified form binds to Aluminum] which results in decreased expression of ZP4 mRNA (PMID 21298039)
- [APP protein modified form binds to Aluminum] which results in decreased expression of ZRSR2P1 mRNA (PMID 21298039)
- [APP protein modified form binds to Aluminum] which results in decreased expression of ZSWIM4 mRNA (PMID 21298039)
- [APP protein modified form binds to Aluminum] which results in decreased expression of ZYG11A mRNA (PMID 21298039)
- [APP protein modified form binds to Aluminum] which results in increased expression of ARAP3 mRNA (PMID 21298039)
- [APP protein modified form binds to Aluminum] which results in increased expression of ARG1 mRNA (PMID 21298039)
- [APP protein modified form binds to Aluminum] which results in increased expression of ARHGAP33 mRNA (PMID 21298039)
- [APP protein modified form binds to Aluminum] which results in increased expression of ARHGDIB mRNA (PMID 21298039)
- [APP protein modified form binds to Aluminum] which results in increased expression of ARHGEF10 mRNA (PMID 21298039)
- [APP protein modified form binds to Aluminum] which results in increased expression of ARHGEF12 mRNA (PMID 21298039)
- [APP protein modified form binds to Aluminum] which results in increased expression of ARHGEF17 mRNA (PMID 21298039)
- [APP protein modified form binds to Aluminum] which results in increased expression of ARID1B mRNA (PMID 21298039)
- [APP protein modified form binds to Aluminum] which results in increased expression of ARMH3 mRNA (PMID 21298039)
- [APP protein modified form binds to Aluminum] which results in increased expression of AR mRNA (PMID 21298039)
- [APP protein modified form binds to Aluminum] which results in increased expression of ARRB1 mRNA (PMID 21298039)
- [APP protein modified form binds to Aluminum] which results in increased expression of ARSA mRNA (PMID 21298039)
- [APP protein modified form binds to Aluminum] which results in increased expression of ASB10 mRNA (PMID 21298039)
- [APP protein modified form binds to Aluminum] which results in increased expression of ASB16 mRNA (PMID 21298039)
- [APP protein modified form binds to Aluminum] which results in increased expression of ASB1 mRNA (PMID 21298039)
- [APP protein modified form binds to Aluminum] which results in increased expression of ATF7 mRNA (PMID 21298039)
- [APP protein modified form binds to Aluminum] which results in increased expression of ATG7 mRNA (PMID 21298039)
- [APP protein modified form binds to Aluminum] which results in increased expression of ATOH7 mRNA (PMID 21298039)
- [APP protein modified form binds to Aluminum] which results in increased expression of ATP10B mRNA (PMID 21298039)
- [APP protein modified form binds to Aluminum] which results in increased expression of ATP2B4 mRNA (PMID 21298039)
- [APP protein modified form binds to Aluminum] which results in increased expression of ATP4B mRNA (PMID 21298039)
- [APP protein modified form binds to Aluminum] which results in increased expression of ATP8B2 mRNA (PMID 21298039)
- [APP protein modified form binds to Aluminum] which results in increased expression of ATXN7L2 mRNA (PMID 21298039)
- [APP protein modified form binds to Aluminum] which results in increased expression of AVL9 mRNA (PMID 21298039)
- [APP protein modified form binds to Aluminum] which results in increased expression of BAIAP2L1 mRNA (PMID 21298039)
- [APP protein modified form binds to Aluminum] which results in increased expression of BAZ2B mRNA (PMID 21298039)
- [APP protein modified form binds to Aluminum] which results in increased expression of BCAP29 mRNA (PMID 21298039)
- [APP protein modified form binds to Aluminum] which results in increased expression of BCAS1 mRNA (PMID 21298039)
- [APP protein modified form binds to Aluminum] which results in increased expression of BCL2L11 mRNA (PMID 21298039)
- [APP protein modified form binds to Aluminum] which results in increased expression of BDKRB2 mRNA (PMID 21298039)
- [APP protein modified form binds to Aluminum] which results in increased expression of BEND3 mRNA (PMID 21298039)
- [APP protein modified form binds to Aluminum] which results in increased expression of BEND6 mRNA (PMID 21298039)
- [APP protein modified form binds to Aluminum] which results in increased expression of BHMT mRNA (PMID 21298039)
- [APP protein modified form binds to Aluminum] which results in increased expression of BPY2 mRNA (PMID 21298039)
- [APP protein modified form binds to Aluminum] which results in increased expression of BRSK1 mRNA (PMID 21298039)
- [APP protein modified form binds to Aluminum] which results in increased expression of BRWD1 mRNA (PMID 21298039)
- [APP protein modified form binds to Aluminum] which results in increased expression of BTLA mRNA (PMID 21298039)
- [APP protein modified form binds to Aluminum] which results in increased expression of BTN2A1 mRNA (PMID 21298039)
- [APP protein modified form binds to Aluminum] which results in increased expression of C11ORF87 mRNA (PMID 21298039)
- [APP protein modified form binds to Aluminum] which results in increased expression of C16ORF82 mRNA (PMID 21298039)
- [APP protein modified form binds to Aluminum] which results in increased expression of C1ORF21 mRNA (PMID 21298039)
- [APP protein modified form binds to Aluminum] which results in increased expression of C1QTNF7 mRNA (PMID 21298039)
- [APP protein modified form binds to Aluminum] which results in increased expression of C2CD4A mRNA (PMID 21298039)
- [APP protein modified form binds to Aluminum] which results in increased expression of C3 mRNA (PMID 21298039)
- [APP protein modified form binds to Aluminum] which results in increased expression of C6ORF132 mRNA (PMID 21298039)
- [APP protein modified form binds to Aluminum] which results in increased expression of C6ORF15 mRNA (PMID 21298039)
- [APP protein modified form binds to Aluminum] which results in increased expression of C7ORF57 mRNA (PMID 21298039)
- [APP protein modified form binds to Aluminum] which results in increased expression of C8ORF58 mRNA (PMID 21298039)
- [APP protein modified form binds to Aluminum] which results in increased expression of C9ORF43 mRNA (PMID 21298039)
- [APP protein modified form binds to Aluminum] which results in increased expression of CA11 mRNA (PMID 21298039)
- [APP protein modified form binds to Aluminum] which results in increased expression of CA5BP1 mRNA (PMID 21298039)
- [APP protein modified form binds to Aluminum] which results in increased expression of CACNA1G mRNA (PMID 21298039)
- [APP protein modified form binds to Aluminum] which results in increased expression of CACNA1H mRNA (PMID 21298039)
- [APP protein modified form binds to Aluminum] which results in increased expression of CALB2 mRNA (PMID 21298039)
- [APP protein modified form binds to Aluminum] which results in increased expression of CALCR mRNA (PMID 21298039)
- [APP protein modified form binds to Aluminum] which results in increased expression of CALML3 mRNA (PMID 21298039)
- [APP protein modified form binds to Aluminum] which results in increased expression of CAMK2A mRNA (PMID 21298039)
- [APP protein modified form binds to Aluminum] which results in increased expression of CARMIL1 mRNA (PMID 21298039)
- [APP protein modified form binds to Aluminum] which results in increased expression of CASK mRNA (PMID 21298039)
- [APP protein modified form binds to Aluminum] which results in increased expression of CBL mRNA (PMID 21298039)
- [APP protein modified form binds to Aluminum] which results in increased expression of CCDC102B mRNA (PMID 21298039)
- [APP protein modified form binds to Aluminum] which results in increased expression of CCDC125 mRNA (PMID 21298039)
- [APP protein modified form binds to Aluminum] which results in increased expression of CCDC180 mRNA (PMID 21298039)
- [APP protein modified form binds to Aluminum] which results in increased expression of CCDC34 mRNA (PMID 21298039)
- [APP protein modified form binds to Aluminum] which results in increased expression of CCDC6 mRNA (PMID 21298039)
- [APP protein modified form binds to Aluminum] which results in increased expression of CCIN mRNA (PMID 21298039)
- [APP protein modified form binds to Aluminum] which results in increased expression of CCNT1 mRNA (PMID 21298039)
- [APP protein modified form binds to Aluminum] which results in increased expression of CD3D mRNA (PMID 21298039)
- [APP protein modified form binds to Aluminum] which results in increased expression of CD5L mRNA (PMID 21298039)
- [APP protein modified form binds to Aluminum] which results in increased expression of CD70 mRNA (PMID 21298039)
- [APP protein modified form binds to Aluminum] which results in increased expression of CDH22 mRNA (PMID 21298039)
- [APP protein modified form binds to Aluminum] which results in increased expression of CDH3 mRNA (PMID 21298039)
- [APP protein modified form binds to Aluminum] which results in increased expression of CDK16 mRNA (PMID 21298039)
- [APP protein modified form binds to Aluminum] which results in increased expression of CDK5R2 mRNA (PMID 21298039)
- [APP protein modified form binds to Aluminum] which results in increased expression of CEACAM7 mRNA (PMID 21298039)
- [APP protein modified form binds to Aluminum] which results in increased expression of CELA3A mRNA (PMID 21298039)
- [APP protein modified form binds to Aluminum] which results in increased expression of CELF1 mRNA (PMID 21298039)
- [APP protein modified form binds to Aluminum] which results in increased expression of CELF5 mRNA (PMID 21298039)
- [APP protein modified form binds to Aluminum] which results in increased expression of CEP128 mRNA (PMID 21298039)
- [APP protein modified form binds to Aluminum] which results in increased expression of CEP250 mRNA (PMID 21298039)
- [APP protein modified form binds to Aluminum] which results in increased expression of CERS5 mRNA (PMID 21298039)
- [APP protein modified form binds to Aluminum] which results in increased expression of CES1 mRNA (PMID 21298039)
- [APP protein modified form binds to Aluminum] which results in increased expression of CFAP44 mRNA (PMID 21298039)
- [APP protein modified form binds to Aluminum] which results in increased expression of CGNL1 mRNA (PMID 21298039)
- [APP protein modified form binds to Aluminum] which results in increased expression of CH25H mRNA (PMID 21298039)
- [APP protein modified form binds to Aluminum] which results in increased expression of CHRND mRNA (PMID 21298039)
- [APP protein modified form binds to Aluminum] which results in increased expression of CHST4 mRNA (PMID 21298039)
- [APP protein modified form binds to Aluminum] which results in increased expression of CLCA3P mRNA (PMID 21298039)
- [APP protein modified form binds to Aluminum] which results in increased expression of CLCF1 mRNA (PMID 21298039)
- [APP protein modified form binds to Aluminum] which results in increased expression of CLDN14 mRNA (PMID 21298039)
- [APP protein modified form binds to Aluminum] which results in increased expression of CLDN22 mRNA (PMID 21298039)
- [APP protein modified form binds to Aluminum] which results in increased expression of CLEC4E mRNA (PMID 21298039)
- [APP protein modified form binds to Aluminum] which results in increased expression of CLIC6 mRNA (PMID 21298039)
- [APP protein modified form binds to Aluminum] which results in increased expression of CLK4 mRNA (PMID 21298039)
- [APP protein modified form binds to Aluminum] which results in increased expression of CLTB mRNA (PMID 21298039)
- [APP protein modified form binds to Aluminum] which results in increased expression of CNIH3 mRNA (PMID 21298039)
- [APP protein modified form binds to Aluminum] which results in increased expression of CNPPD1 mRNA (PMID 21298039)
- [APP protein modified form binds to Aluminum] which results in increased expression of CNPY3 mRNA (PMID 21298039)
- [APP protein modified form binds to Aluminum] which results in increased expression of CNTF mRNA (PMID 21298039)
- [APP protein modified form binds to Aluminum] which results in increased expression of CNTNAP1 mRNA (PMID 21298039)
- [APP protein modified form binds to Aluminum] which results in increased expression of COL2A1 mRNA (PMID 21298039)
- [APP protein modified form binds to Aluminum] which results in increased expression of COL4A4 mRNA (PMID 21298039)
- [APP protein modified form binds to Aluminum] which results in increased expression of COL4A5 mRNA (PMID 21298039)
- [APP protein modified form binds to Aluminum] which results in increased expression of COL5A2 mRNA (PMID 21298039)
- [APP protein modified form binds to Aluminum] which results in increased expression of COLGALT2 mRNA (PMID 21298039)
- [APP protein modified form binds to Aluminum] which results in increased expression of CORO2B mRNA (PMID 21298039)
- [APP protein modified form binds to Aluminum] which results in increased expression of CPNE9 mRNA (PMID 21298039)
- [APP protein modified form binds to Aluminum] which results in increased expression of CRTAP mRNA (PMID 21298039)
- [APP protein modified form binds to Aluminum] which results in increased expression of CRYBA1 mRNA (PMID 21298039)
- [APP protein modified form binds to Aluminum] which results in increased expression of CRYGC mRNA (PMID 21298039)
- [APP protein modified form binds to Aluminum] which results in increased expression of CT55 mRNA (PMID 21298039)
